Sfta3 (MGI:MGI:2144804)
Organism: Mus musculus
Type: Gene Ontology causal activity model

Annotated activities:
- Sfta3 acts causally upstream of or within lung saccule development [mutant phenotype: PMID 24939938]